Regulon: BgrT6 regulon
Species: Bifidobacterium adolescentis ATCC 15703
Database: RegPrecise 3
Biological process: Galactosides utilization
Regulator family: TetR
Regulator locus tag: BAD_1207
Regulog: BgrT6 - Bifidobacteriaceae
Regulator type: Transcription factor
Size: 2 genes in 2 operons
Method: comparative genomics reconstruction; positions are relative to the first gene's start codon

Regulated operons:
Operon bgrT6
  Sites: TATCTTATATCTTAAAGATA at -101 (score 6.8); TATCTTAAAGATATAAGATA at -94 (score 7)
  bgrT6 (BAD_1207): Predicted beta-galactoside specific transcriptional regulator, TetR family
Operon bgaT
  Sites: TATCTTATATCTTTAAGATA at -158 (score 7); TATCTTTAAGATATAAGATA at -151 (score 6.8)
  bgaT (BAD_1206): Predicted beta-galactoside permease, MFS family
